Pathway figure: Nutri-stress, mitochondrial dysfunction, and insulin resistance—role of heat shock proteins
Paper: Nutri-stress, mitochondrial dysfunction, and insulin resistance—role of heat shock proteins. Jayashree Kuppuswami, et al. Cell Stress Chaperones. 2023 Jan;28(1):35-48. PMC9877269, F2

Caption: Interactions of vital metabolic pathways that lead to insulin resistance in nutri-stress. Nutrient excess due to external lifestyle factors leads to metabolic inflexibility and dysregulation of the bioenergetic chemical signals, i.e. NAD/NADH ratio and AMP/ATP ratio. The onset of oxidative stress occurring parallel to excess oxidation in mitochondria, along with the decreased NAD and increased ATP, jointly involves in the dysregulation of the heat shock response. The blue-coloured portions represent the canonical HSP expression pathway; the grey-coloured represents the oxidative stress-associated pro-inflammatory NF-kB pathway and their interactions with the insulin signalling cascade (green portion) and HSP pathway. GSK-3beta is also included for its role in oxidative stress and HSP repression
